chromium mesoporphyrin
Gallus gallus, Comparative Toxicogenomics Database, MeSH C427471

Chromium mesoporphyrin results in increased expression of mRNA:
- HMOX1 (PMID 10933875)
